IRAK1BP1: innate immunity interactions
Curated in InnateDB. Organism: Homo sapiens.

- IRAK1 physically interacts with IRAK1BP1 (physical interaction). coimmunoprecipitation, kidney cell line, PMID 11096118; two hybrid, PMID 11096118